A KEGG ortholog group

Pathways
  Cell cycle (map04110)

Functional classification
  KEGG Orthology (KO) > Brite Hierarchies > Protein families: genetic information processing > Chromosome and associated proteins
  Chromosome and associated proteins > Eukaryotic type > Centromeric chromatin formation proteins > Kinetochore proteins > KMN network proteins > NDC80 complex
  Chromosome and associated proteins > Eukaryotic type > Centromeric chromatin formation proteins > Kinetochore proteins > NMS complex > NDC80 complex

Name of this ortholog: kinetochore protein NDC80
KEGG ortholog K11547
Symbol: NDC80, HEC1, TID3

Genes in model organisms
  Homo sapiens (human): NDC80
  Mus musculus (house mouse): Ndc80
  Drosophila melanogaster (fruit fly): Ndc80
  Caenorhabditis elegans (nematode): ndc-80
  Saccharomyces cerevisiae (budding yeast): NDC80
  Arabidopsis thaliana (thale cress): AT3G54630
  Rattus norvegicus (rat): Ndc80
  Danio rerio (zebrafish): ndc80
  Schizosaccharomyces pombe (fission yeast): ndc80
  Oryza sativa japonica (Japanese rice): 4345797

References
  Desai A et al. KNL-1 directs assembly of the microtubule-binding interface of the kinetochore in C. elegans. Genes Dev 17:2421-35 (2003) doi:10.1101/gad.1126303
  Lin YT et al. Hec1 sequentially recruits Zwint-1 and ZW10 to kinetochores for faithful chromosome segregation and spindle checkpoint control. Oncogene 25:6901-14 (2006) doi:10.1038/sj.onc.1209687
